MNXR152772: O-acetylhomoserine succinate-lyase (adding cysteine)

Reaction: O-acetyl-L-homoserine + L-selenocysteine = H(+) + acetate + L-selenocystathionine
Mass and charge balanced.
Compounds:
- O-acetyl-L-homoserine (MNXM1371312; chebi:57716), C6H11NO4, charge 0, SMILES CC(=O)OCC[C@H]([NH3+])C(=O)[O-]
- L-selenocysteine (MNXM732923; chebi:57843), C3H7NO2Se, charge 0, SMILES [NH3+][C@@H](C[SeH])C(=O)[O-]
- H(+) (MNXM1; mnx:PROTON), H, charge 1, SMILES [H+]
- acetate (MNXM26; chebi:30089), C2H3O2, charge -1, SMILES CC(=O)[O-]
- L-selenocystathionine (MNXM731932; chebi:62226), C7H14N2O4Se, charge 0, SMILES [NH3+][C@@H](CC[Se]C[C@H]([NH3+])C(=O)[O-])C(=O)[O-]
EC numbers: 1.1.1.124 (fructose 5-dehydrogenase (NADP(+))); 1.1.1.138 (mannitol 2-dehydrogenase (NADP(+))); 1.1.1.14 (L-iditol 2-dehydrogenase); 1.1.1.67 (mannitol 2-dehydrogenase); 1.1.99.11 (Transferred entry: 1.1.5.14); 1.14.13.50 (pentachlorophenol monooxygenase); 2.5.1.18 (glutathione transferase); 2.5.1.48 (cystathionine gamma-synthase); 2.7.1.59 (N-acetylglucosamine kinase); 3.2.1.14 (chitinase); 3.2.1.165 (exo-1,4-beta-D-glucosaminidase); 4.1.3.3 (N-acetylneuraminate lyase); 4.2.1.66 (cyanide hydratase); 5.1.3.8 (N-acylglucosamine 2-epimerase)

The same reaction in each source database:
- KEGG R04945 (O-acetylhomoserine succinate-lyase (adding cysteine)): O-Acetyl-L-homoserine + L-Selenocysteine <=> L-Selenocystathionine + Acetate
- ModelSEED rxn31265 (cystathionine gamma-synthase, chloroplast / O-succinylhomoserine (Thiol)-lyase (CGS); 5-keto-D-fructose reductase (NADP+); 5-ketofructose reductase (NADP); ATP:N-acetyl-D-glucosamine 6-phosphotransferase; D-(-)fructose:(NADP+) 5-oxidoreductase; D-fructose dehydrogenase; D-fructose:(acceptor) 5-oxidoreductase; D-fructose:NADP+ 5-oxidoreductase; D-fructose:acceptor 5-oxidoreductase; D-mannitol dehydrogenase; D-mannitol:NAD+ 2-oxidoreductase; D-mannitol:NADP+ 2-oxidoreductase; D-sorbitol 2-dehydrogenase; Formamide hydro-lyase; Glutathione S-transferase; N-Acetylneuraminate lyase; N-Acetylneuraminate pyruvate-lyase; N-Acetylneuraminate pyruvate-lyase (N-acetyl-D-mannosamine-forming); N-acetyl-D-glucosamine 2-epimerase; N-acetylglucosamine kinase; R-nitrile:glutathione R-transferase; R_R04945_c; [1,4-(N-Acetyl-beta-D-glucosaminyl)]n glycanohydrolase; beta-D-glucosaminide glucosaminohydrolase; bromoxynil,NADPH:oxygen oxidoreductase; cyanide hydratase; cystathionine gamma-synthase, O-succinylhomoserine (Thiol)-lyase (CGS); formamide dehydratase; formamide hydro-lyase; formamide hydro-lyase (cyanide-forming); fructose 5-(nicotinamide adenine dinucleotide phosphate) dehydrogenase; fructose 5-dehydrogenase; fructose 5-dehydrogenase (NADP); fructose 5-dehydrogenase (NADP+); fructose 5-dehydrogenase (acceptor); mannitol 2-dehydrogenase; mannitol 2-dehydrogenase (NADP); mannitol 2-dehydrogenase (NADP+); mannitol dehydrogenase): O-Acetyl-L-homoserine + Selenocysteine = Acetate + H+ + Selenocystathionine
- ModelSEED rxn39474 (O-Acetylhomoserine succinate-lyase (adding cysteine)): O-Acetyl-L-homoserine + Selenocysteine = Acetate + H+ + Selenocystathionine
